AGO2 (eukaryotic translation initiation factor 2C, 2)
Signalling relations curated in SPIKE. Organism: Homo sapiens.

- Member of: RISC (complex)
- Upstream: MIR107 inhibits (-) AGO2. Western blot [Wang 2010, PMID 20042474]
- Upstream: Prolyl 4 hydroxylase activates (+) AGO2 by hydroxylation [Qi 2008, PMID 18690212]
- Downstream: AGO2 activates (+) MIR451A. short pre-mir-451 hairpin is directly cleaved by Ago2 and followed by resection of its 3' terminus [Yang 2010, PMID 20699384]
- Interacts with: DICER1 (Y2H) [PMID 12526743, 14749716, 17145710]; TARBP2 (IP) [PMID 16424907]; AGO1 (IP) [PMID 17932509]; DDX20 (IP) [PMID 16189514]; IPO8 (IP) [PMID 19167051]; PRKRA (IP) [PMID 16424907]